Possible Homo sapiens genes, matched automatically to the figure's text: CGAS, TBK1, IRF3

Caption: cGAS binds to both pathogen-derived and host organelles-derived DNA in the cytosol and micronuclei, which then forms cGAS-DNA 2:2 complexes. These complexes undergo phase separation to further assemble into larger oligomers with liquid-like biophysical properties. These cGAS-DNA condensates allow efficient catalytic action of cGAS, which turns ATP and GTP into cGAMP. cGAMP binds to STING on the ER membrane, which in turn traffics to the ERGIC/Golgi and oligomerizes. Activated STING recruits TBK1 that phosphorylates STING at its C-terminal tail (CTT). IRF3 is recruited to the pLxIS motif among the phosphorylated residues at the CTT of STING, then gets phosphorylated by TBK1. Phosphorylated IRF3 dimers and translocates to the nucleus, where it induces the transcription of type I IFN and proinflammatory cytokines in collaboration with NF-κB, which is also activated by TBK1 and IKKε downstream of STING.
Paper: Control of innate immunity by the cGAS-STING pathway. Kenta Mosallanejad, et al. Immunol Cell Biol. ;100(6):409-423. PMC9250635, F1
Pathway figure: CGAS activation and cGAS-STING signaling
